# 7,8-didemethyl-8-hydroxy-5-deazariboflavin synthase
KEGG ortholog K11780
Symbol: cofG
EC: 4.3.1.32

Reactions catalysed
- 5-Amino-5-(4-hydroxybenzyl)-6-(D-ribitylimino)-5,6-dihydrouracil + S-Adenosyl-L-methionine <=> 7,8-Didemethyl-8-hydroxy-5-deazariboflavin + Ammonia + L-Methionine + 5'-Deoxyadenosine (R12162)
- 3-(4-Hydroxyphenyl)pyruvate + 5-Amino-6-(1-D-ribitylamino)uracil + 2 S-Adenosyl-L-methionine + H2O <=> 7,8-Didemethyl-8-hydroxy-5-deazariboflavin + 2 L-Methionine + 2 5'-Deoxyadenosine + Oxalate + NH3 (R09396)

Pathways
- Methane metabolism (map00680)
- Metabolic pathways (map01100)
- Microbial metabolism in diverse environments (map01120)
- Biosynthesis of cofactors (map01240)

Modules
- F420 biosynthesis, archaea (M00378)

Functional classification
- Enzymes > 4. Lyases > 4.3  Carbon-nitrogen lyases > 4.3.1  Ammonia-lyases > 4.3.1.32  7,8-didemethyl-8-hydroxy-5-deazariboflavin synthase

Genes in model organisms
- Synechocystis sp. PCC 6803: sll1285

Cross-references
- RN: R12162
- COG: COG1060
- GO: 0044689

References
- Philmus B et al. Biosynthetic versatility and coordinated action of 5'-deoxyadenosyl radicals in deazaflavin biosynthesis. J Am Chem Soc 137:5406-13 (2015) doi:10.1021/ja513287k
- Graham DE et al. Identification of the 7,8-didemethyl-8-hydroxy-5-deazariboflavin synthase required for coenzyme F(420) biosynthesis. Arch Microbiol 180:455-64 (2003) doi:10.1007/s00203-003-0614-8
